Reaction catalysed:
- L-allo-threonine + NADP(+) = aminoacetone + CO2 + NADPH
Rhea reactions: L-allo-threonine + NADP(+) = aminoacetone + CO2 + NADPH (RHEA:43524)

Swiss-Prot proteins (8 in 8 organisms):
- Escherichia coli (strain K12): ydfG (P39831)
- Escherichia coli O157:H7: ydfG (Q8X505)
- Escherichia coli O6:H1 (strain CFT073 / ATCC 700928 / UPEC): ydfG (Q8FHD2)
- Saccharomyces cerevisiae (strain ATCC 204508 / S288c) (Baker's yeast): YMR226C (Q05016)
- Salmonella typhi: ydfG (P69935)
- Salmonella typhimurium (strain LT2 / SGSC1412 / ATCC 700720): ydfG (P69936)
- Schizosaccharomyces pombe (strain 972 / ATCC 24843) (Fission yeast): SPAC521.03 (Q9P7B4)
- Shigella flexneri: ydfG (Q83RE8)

This is EC 1.1.1.381, 3-hydroxy acid dehydrogenase.
Class: Oxidoreductases (EC 1.-.-.-) > Acting on the CH-OH group of donors (EC 1.1.-.-) > With NAD(+) or NADP(+) as acceptor (EC 1.1.1.-)
Comments:
- The enzyme, purified from the bacterium Escherichia coli and the yeast Saccharomyces cerevisiae, shows activity with a range of 3- and 4-carbon 3-hydroxy acids.
- The highest activity is seen with L-allo-threonine and D-threonine.
- The enzyme from E. coli also shows high activity with L-serine, D-serine, (S)-3-hydroxy-2-methylpropanoate and (R)-3-hydroxy-2-methylpropanoate.
- The enzyme has no activity with NAD(+) or L-threonine (cf. EC 1.1.1.103).
